ridogrel
Rattus norvegicus, Comparative Toxicogenomics Database, MeSH C060219

Effects on cell and tissue processes:
- ridogrel inhibits the reaction [15-Hydroxy-11 alpha,9 alpha-(epoxymethano)prosta-5,13-dienoic Acid results in increased vasoconstriction], in Blood Vessels (PMID 2790215)
